N-acylneuraminate cytidylyltransferase (FI09407p, UniProt B5RJF3)

Organism: not recorded
Copies in the complex: 4

Reactions catalysed
N-Acetylneuraminic acid + Cytidine triphosphate <=> Cytidine monophosphate N-acetylneuraminic acid + Pyrophosphate